Candidate Homo sapiens genes, from OCR of the figure and alias matching: IARS1, IRS1, IRS2, IRS4, AKT1, AKT2, AKT3, PIK3CA, PIK3CB, PIK3CD, PIK3CG, PIK3R3, PIK3R4, PIK3R5, PIK3R6, PIK3R1, PIK3R2, PTEN

Caption: The example shown is insulin binding to the insulin receptor, which leads to the phosphorylation of insulin receptor substrates (IRS) that can bind, and thus activate, PI3K. In turn, activated PI3K phosphorylates phosphatidylinositol (PI)-4,5-bisphosphate (PtdIns(4,5)P2), thereby creating PI-3,4,5-triphosphate (PtdIns(3,4,5)P3) at the plasma membrane. Both Akt and phosphoinositide-dependent protein kinase 1 (PDK1) can be recruited to the membrane by binding PtdIns(3,4,5)P3. This positions PDK1 and Akt such that PDK1 can phosphorylate, and thus activate, Akt on threonine 308 (T308). PTEN, phosphatase and tensin homologue.
Paper: The TORrid affairs of viruses: effects of mammalian DNA viruses on the PI3K–Akt–mTOR signalling pathway. Nicholas J. Buchkovich, et al. Nat Rev Microbiol. ;6(4):266-275. PMC2597498, F1
Pathway figure: The TORrid affairs of viruses: effects of mammalian DNA viruses on the PI3K–Akt–mTOR signalling pathway
